PINX1 (PIN2/TERF1 interacting, telomerase inhibitor 1)
Signalling relations curated in SPIKE. Organism: Homo sapiens.

- Interacts with: MRPS16 (IP) [PMID 17353931]; BTF3 (IP) [PMID 17353931]; SSR3 (IP) [PMID 17353931]; SNAP91 (IP) [PMID 17353931]; TERF1 [PMID 11701125]; MIF (IP) [PMID 17353931]; RHOC (IP) [PMID 17353931]; RRP1B (IP) [PMID 17353931]; SYNJ2BP (IP) [PMID 17353931]; PAFAH1B2 (Y2H) [PMID 16169070]; PFDN2 (IP) [PMID 17353931]; MRPS14 (IP) [PMID 17353931]; MPZ (Y2H) [PMID 16169070]; CST6 (IP) [PMID 17353931]; CAPRIN1 (IP) [PMID 17353931]; CUTA (IP) [PMID 17353931]; DHX9 (IP) [PMID 17353931]; PABPC4 (IP) [PMID 17353931]; EIF1AX (IP) [PMID 17353931]; MCM7 (IP) [PMID 17353931]; COTL1 (IP) [PMID 17353931]; CNPY2 (IP) [PMID 17353931]; LAMTOR2 (IP) [PMID 17353931]; RPS3A (IP) [PMID 17353931]; RPS10 (IP) [PMID 17353931]
- Interacts with: RPS28 (IP) [PMID 17353931]; RPS16 (IP) [PMID 17353931]; RPS19 (IP) [PMID 17353931]; H2BC4 (IP) [PMID 17353931]; DSTN (IP) [PMID 17353931]; PSMB5 (IP) [PMID 17353931]; RPL23A (IP) [PMID 17353931]; RPL32 (IP) [PMID 17353931]; RPL31 (IP) [PMID 17353931]; PPIB (IP) [PMID 17353931]; ABCF1 (IP) [PMID 17353931]; HHIP (IP) [PMID 17353931]; STMN1 (IP) [PMID 17353931]; TAGLN2 (IP) [PMID 17353931]; CALM3 (IP) [PMID 17353931]; ZMYND10 (IP) [PMID 17353931]; UBE2L3 (IP) [PMID 17353931]; AHCY (IP) [PMID 17353931]; PDXP (IP) [PMID 17353931]; MAGOH (IP) [PMID 17353931]; EZR (IP) [PMID 17353931]; PABPC1 (IP) [PMID 17353931]; SF3B6 (IP) [PMID 17353931]; NPM1 (IP) [PMID 17353931]; PTGES3 (IP) [PMID 17353931]
- Interacts with: AMY1C (IP) [PMID 17353931]; COX2 (IP) [PMID 17353931]; TSR1 (IP) [PMID 17353931]; TXN (IP) [PMID 17353931]; WWC3 (IP) [PMID 17353931]; EPPK1 (IP) [PMID 17353931]; PEBP1 (IP) [PMID 17353931]; PLEKHJ1 (IP) [PMID 17353931]; CYCS (IP) [PMID 17353931]; GTPBP4 (IP) [PMID 17353931]; MRPS17 (IP) [PMID 17353931]; LMLN (IP) [PMID 17353931]